5-Methyl-3-oxo-4-hexenoyl-CoA (cpd15175) in ModelSEED biochemistry

formula C28H40N7O18P3S, charge -4, mass 888.0; SMILES CC(C)=CC(=O)CC(=O)SCCNC(=O)CCNC(=O)[C@H](O)C(C)(C)COP(=O)([O-])OP(=O)([O-])OC[C@H]1O[C@@H](n2cnc3c(N)ncnc32)[C@H](O)[C@@H]1OP(=O)([O-])[O-]; InChIKey ZFKZVSUJTDSJEY-SVHODSNWSA-J

KEGG C16471; MetaCyc CPD-12906

Formed in:
- NAD + 3-Hydroxy-5-methylhex-4-enoyl-CoA <=> NADH + H+ + 5-Methyl-3-oxo-4-hexenoyl-CoA (rxn07883, EC 1.1.1.35)
- 3-Hydroxy-5-methylhex-4-enoyl-CoA + Acceptor <=> 5-Methyl-3-oxo-4-hexenoyl-CoA + Donor-H2 (rxn22232, EC 1.1.1.-)
Consumed in:
- CoA + 5-Methyl-3-oxo-4-hexenoyl-CoA <=> Acetyl-CoA + Dimethylacryloyl-CoA (rxn07884, EC 2.3.1.-, 2.3.1.16)